MDS2
Organism: Homo sapiens
Identifier: Q8NDY4
Protein name: Myelodysplastic syndrome 2 translocation-associated protein

Regulation collected from pathway and interaction resources:
1. FOXP3 (Forkhead box protein P3) regulates transcription of MDS2 [HTRIdb; PMID 20554955]

Intercellular roles and location: ecm, transmembrane